Protoporphyrin-IX biosynthesis in Nitratidesulfovibrio vulgaris (strain DP4) (Desulfovibrio vulgaris)

Class: Porphyrin-containing compound metabolism

Sub-pathway: 5-aminolevulinate from L-glutamyl-tRNA(Glu)
Step 1 of 2: Glutamyl-tRNA reductase, gene hemA (Dvul_1618), UniProt A1VDW9, EC 1.2.1.70
  (S)-4-amino-5-oxopentanoate + tRNA(Glu) + NADP(+) = L-glutamyl-tRNA(Glu) + NADPH + H(+) [RHEA:12344]
  Function: Catalyzes the NADPH-dependent reduction of glutamyl-tRNA(Glu) to glutamate 1-semialdehyde (GSA).
  Evidence for the pathway: by sequence model
Step 2 of 2: Glutamate-1-semialdehyde 2,1-aminomutase, gene hemL (Dvul_0218), UniProt A1V9X6, EC 5.4.3.8
  (S)-4-amino-5-oxopentanoate = 5-aminolevulinate [RHEA:14265]
  Cofactors: pyridoxal 5'-phosphate
  Location: Cytoplasm
  Evidence for the pathway: by sequence model

Sub-pathway: coproporphyrinogen-III from 5-aminolevulinate
Step 2 of 4: Porphobilinogen deaminase, gene hemC (Dvul_1273), UniProt A1VCX6, EC 2.5.1.61
  4 porphobilinogen + H2O = hydroxymethylbilane + 4 NH4(+) [RHEA:13185]
  Cofactors: dipyrromethane
  Evidence for the pathway: by sequence model
